A human signalling or metabolic network element (an asterisk marks a variant)

Definition
PTEN* // PIP3 -> AKT

Steps
1) PTEN* has lost its interaction or reaction with PIP3 (Phosphatidylinositol-3, 4, 5-trisphosphate).
2) PIP3 activates AKT (AKT1, AKT2, AKT3).

Variants
- 5728v1 (PTEN*)  PTEN deletion

Metabolites
- Phosphatidylinositol-3,4,5-trisphosphate (C05981)

Genes
- PTEN; phosphatase and tensin homolog (GeneID 5728)
- AKT1; AKT serine/threonine kinase 1 (GeneID 207)
- AKT2; AKT serine/threonine kinase 2 (GeneID 208)
- AKT3; AKT serine/threonine kinase 3 (GeneID 10000)

The network described above: Deleted PTEN to PI3K signaling pathway
KEGG network element N00051, Homo sapiens
Type: Variant

Network maps
- Small cell lung cancer (nt06267)
- Melanoma (nt06268)
- Glioma (nt06273)
- PI3K signaling (cancer) (nt06214)

Pathways
- Glioma (hsa05214)
- Melanoma (hsa05218)
- Small cell lung cancer (hsa05222)

Diseases
- Glioma (H00042)
- Melanoma (H00038)
- Small cell lung cancer (H00013)

References
- Chalhoub N and Baker SJ. PTEN and the PI3-kinase pathway in cancer. Annu Rev Pathol 4:127-50 (2009) doi:10.1146/annurev.pathol.4.110807.092311
- Soni D et al. Genetics of glioblastoma multiforme: mitogenic signaling and cell cycle pathways converge. J Clin Neurosci 12:1-5 (2005) doi:10.1016/j.jocn.2004.04.001
- Curtin JA et al. Distinct sets of genetic alterations in melanoma. N Engl J Med 353:2135-47 (2005) doi:10.1056/NEJMoa050092
- Miller AJ and Mihm MC Jr. Melanoma. N Engl J Med 355:51-65 (2006) doi:10.1056/NEJMra052166
